Possible Homo sapiens genes, matched automatically to the figure's text: RIPK3, MLKL, BAX, HMGB1, CXCL1, CXCL2, MTOR, CTSB

Caption: The pathophysiological actions of MLKL in the lysosome and endosome. (A) MLKL translocates to the lysosomal membrane, triggering lysosome aggregation and fusion and ultimately leading to lysosomal membrane permeabilization (LMP). The interaction between p-MLKL and BAX is also a LMP inducer. LMP may result in the release of lysosomal contents, such as CTSB for cleaving pro-survival proteins and consequently trigger necroptosis. (B) MLKL also plays a pivotal role in lysosomal autophagy. MLKL can promote the phosphorylation of mTOR, p70S6K, and 4EBP1 by enhancing the PI3K/AKT signaling pathway and inhibiting AMPK phosphorylation, which may impair the formation of autophagosomes. In contrast to canonical RIPK3 phosphorylation, CaMKII-mediated non-canonical MLKL phosphorylation promotes autolysosomal formation. (C) MLKL is also involved in endosomal transport. Multiple receptors on the plasma membrane can enter the intracellular region via endocytosis and are delivered to the endosomes via endocytic vesicles. MLKL, on the one hand, can strengthen the transport of endosomes to multivesicular bodies, thereby expediting the degradation of intracellular ligands and receptors and the release of exosomes. On the other hand, activated MLKL can further enhance the efficacy of this endosomal transport and lead to the release of p-MLKL from extracellular vesicles, thereby preventing the aggregation of p-MLKL on the plasma membrane and the severity of necroptosis
Paper: MLKL as an emerging machinery for modulating organelle dynamics: regulatory mechanisms, pathophysiological significance, and targeted therapeutics. Yang Wang, et al. Front Pharmacol. 2025;16(NA). PMC11893596, F2
Pathway figure: Pathophysiological actions of MLKL in the lysosome and endosome
